Infectious disease

Organism: Homo sapiens
Source: Reactome R-HSA-5663205

Parent pathway: Disease
Contains the pathways:
- Parasitic Infection Pathways
- Bacterial Infection Pathways
- Viral Infection Pathways

Infectious diseases are ones due to the presence of pathogenic microbial agents in human host cells. Processes annotated in this category include bacterial, viral and parasitic infection pathways.
Bacterial infection pathways currently include some metabolic processes mediated by intracellular Mycobacterium tuberculosis, the actions of clostridial, anthrax, and diphtheria toxins, and the entry of Listeria monocytogenes into human cells.
Viral infection pathways currently include the life cycles of SARS-CoV viruses, influenza virus, HIV (human immunodeficiency virus), and human cytomegalovirus (HCMV).
Parasitic infection pathways currently include Leishmania infection-related pathways.
Fungal infection pathways and prion diseases have not been annotated.

Members (sub-pathways included) (1318): 10090, 11236, 11237, 11320, 11325, 11331, 47205819, 472406334, 472418861, 472419397, 472423423, 4960, 6591, 6771, 6779, 6786, 6881, 6972, 7335, 7462, 7637, 7999, 8338, 8339, 8340, 8371, 8713, 9093, 9132, 9502, 9704, 9758, AAAS, ABI1, ABI2, ABL1, ACE2, ACOT2, ACTB, ACTG1, ACTR2, ACTR3, ADAM17, ADCY1, ADCY2, ADCY3, ADCY4, ADCY5, ADCY6, ADCY7, ADCY8, ADCY9, ADORA2B, ADRM1, AGRN, AHCYL1, AKT1, AKT2, AKT3, ALYREF, ANO1, ANO10, ANO2, ANO3, ANO4, ANO5, ANO6, ANO7, ANO8, ANO9, ANTXR1, ANTXR2, AP1B1, AP1G1, AP1M1, AP1M2, AP1S1, AP1S2, AP1S3, AP2A1, AP2A2, AP2B1, AP2M1, AP2S1, APOA1, APOBEC3G, AQR, ARF1, ARID4A, ARID4B, ARIH1, ARPC1A, ARPC1B, ARPC2, ARPC3, ARPC4, ARPC5, ATG14, ATG7, ATL2, ATP1A1, ATP1A2, ATP1A3, ATP1A4, ATP1B1, ATP1B2, ATP1B3, ATP6V1H, AUP1, AXL, B2M, BAG2, BAIAP2, BANF1, BCAP31, BCAS2, BCL2L1, BECN1, BLNK, BRD4, BRK1, BRMS1, BST2, BTF3, BTK, BTRC, BUD31, C1QA, C1S, C3, C3AR1, C4A, C4B, C4BPA, C4BPB, CALM1, CALM2, CALM3, CALR, CAMK2A, CAMK2B, CAMK2D, CAMK2G, CANX, CASP1, CASP4, CAV1, CBL, CBLL1, CBX1, CCAR1, CCNC, CCNH, CCNK, CCNT1, CCNT2, CCR5, CD14, CD163, CD209, CD247, CD28, CD2BP2, CD300A, CD33, CD3G, CD4, CD79A, CD79B, CD8B, CD9, CDC40, CDC42, CDC5L, CDC73, CDH1, CDK19, CDK7, CDK8, CDK9, CEBPD, CGAS, CHD3, CHD4, CHERP, CHMP1A, CHMP2A, CHMP2B, CHMP3, CHMP4A, CHMP4B, CHMP4C, CHMP5, CHMP6, CHMP7, CHUK, CLDN1, CLEC4M, CLEC5A, CLINT1, CLP1, CLTA, CLTC, CLU, CNBP, COG1, COMT, CORO1A, CPSF1, CPSF2, CPSF3, CPSF4, CPSF6, CPSF7, CRB3, CRBN, CREB1, CREBBP, CRK, CRNKL1, CSNK1A1, CSNK2A1, CSNK2A2, CSNK2B, CSTF1, CSTF2, CSTF2T, CSTF3, CTDP1, CTNNB1, CTNNBL1, CTNND1, CTR9, CTSG, CTSL, CUL3, CUL5, CWC15, CWC22, CWC25, CWC27, CX3CR1, CXCR4, CYBA, CYFIP1, CYFIP2, CYSLTR1, CYSLTR2, DAD1, DAXX, DDOST, DDX20, DDX23, DDX3X, DDX42, DDX46, DDX5, DHX15, DHX16, DHX38, DHX9, DNAJA2, DNAJB11, DNAJC10, DNAJC3, DNAJC8, DOCK1, DOCK2, DPEP1, DPEP2, DPM1, DPM2, DPM3, DUSP16, DVL1, DVL2, DVL3, DYNC1H1, DYNC1I1, DYNC1I2, DYNC1LI1, DYNC1LI2, DYNLL1, DYNLL2, DYNLT1, EDEM2, EED, EEF1A1, EEF2, EFTUD2, EGFR, EIF2AK2, EIF4A1, EIF4A2, EIF4A3, EIF4E, EIF4E3, EIF4G1, EIF4G2, EIF4G3, ELAVL1, ELAVL2, ELK1, ELL, ELMO1, ELMO2, ELOA, ELOA2, ELOB, ELOC, EMC4, ENO1, ENST00000410687, ENST00000410707, ENTPD1, ENTPD5, EP300, EPCAM, EPS15, ERCC2, ERCC3, EXOC1, EZH2, F2, FASN, FAU, FCGR1A, FCGR2A, FCGR3A, FEN1, FGR, FIP1L1, FKBP1A, FKBP4, FNTA, FNTB, FURIN, FUS, FUT8, FXYD1, FXYD2, FXYD3, FXYD4, FXYD6, FXYD7, FYN, FZD7, G3BP1, G3BP2, GALNT1, GANAB, GAS6, GATAD2A, GATAD2B, GBF1, GBP1, GBP2, GBP4, GBP6, GEMIN2, GEMIN4, GEMIN5, GEMIN6, GEMIN7, GEMIN8, GGT1, GGT5, GJA1, GNAI1, GNAI2, GNAI3, GNAS, GNAT3, GNAZ, GNB1, GNB2, GNB3, GNB4, GNB5, GNG10, GNG11, GNG12, GNG13, GNG2, GNG3, GNG4, GNG5, GNG7, GNG8, GNGT1, GNGT2, GOLGA7, GPC1, GPC2, GPC3, GPC4, GPC5, GPC6, GPKOW, GPS2, GRB2, GRPEL1, GRSF1, GSDMD, GSK3A, GSK3B, GTF2A1, GTF2A2, GTF2B, GTF2E1, GTF2E2, GTF2F1, GTF2F2, GTF2H1, GTF2H2, GTF2H3, GTF2H4, GTF2H5, GUCY2C, H2AC1, H2AC11, H2AC12, H2AC14, H2AC18, H2AC20, H2AC21, H2AC25, H2AC4, H2AC6, H2AC7, H2BC1, H2BC11, H2BC12, H2BC13, H2BC14, H2BC15, H2BC17, H2BC18, H2BC21, H2BC26, H2BC3, H2BC4, H2BC5, H2BC9, H3C1, H3C15, H4C1, HAVCR1, HBA1, HBB, HBEGF, HCK, HDAC1, HDAC2, HDAC3, HDLBP, HERC5, HGS, HLA-A, HLA-B, HLA-C, HLA-E, HLA-F, HLA-G, HLA-H, HMG20B, HMGA1, HMOX1, HNRNPA0, HNRNPA1, HNRNPA2B1, HNRNPA3, HNRNPC, HNRNPD, HNRNPF, HNRNPH1, HNRNPH2, HNRNPK, HNRNPL, HNRNPM, HNRNPR, HNRNPU, HNRNPUL1, HSP90AA1, HSP90AB1, HSPA1A, HSPA1B, HSPA5, HSPA8, HSPG2, HYOU1, IFIH1, IFNA1, IFNA10, IFNA14, IFNA16, IFNA17, IFNA2, IFNA21, IFNA4, IFNA5, IFNA6, IFNA7, IFNA8, IFNAR1, IFNAR2, IFNB1, IFNGR1, IFNGR2, IGF1R, IGHD, IGHG1, IGHG2, IGHG3, IGHG4, IGHM, IGHV, IGHV1-2, IGHV1-46, IGHV1-69, IGHV2-5, IGHV2-70, IGHV3-11, IGHV3-13, IGHV3-23, IGHV3-30, IGHV3-33, IGHV3-48, IGHV3-53, IGHV3-7, IGHV3-9, IGHV4-34, IGHV4-39, IGHV4-59, IGHV7-81, IGKC, IGKV1-12, IGKV1-16, IGKV1-17, IGKV1-5, IGKV1D-12, IGKV1D-16, IGKV1D-33, IGKV1D-39, IGKV2-29, IGKV2-30, IGKV2D-28, IGKV2D-30, IGKV2D-40, IGKV3-11, IGKV3-15, IGKV3-20, IGKV3D-20, IGKV4-1, IGKV5-2, IGLC1, IGLC2, IGLC3, IGLC6, IGLC7, IGLV, IGLV1-36, IGLV1-40, IGLV1-44, IGLV1-47, IGLV1-51, IGLV10-54, IGLV11-55, IGLV2-11, IGLV2-14, IGLV2-18, IGLV2-23, IGLV2-33, IGLV2-8, IGLV3-1, IGLV3-12, IGLV3-16, IGLV3-19, IGLV3-21, IGLV3-22, IGLV3-25, IGLV3-27, IGLV4-3, IGLV4-60, IGLV4-69, IGLV5-37, IGLV5-45, IGLV6-57, IGLV7-43, IGLV7-46, IGLV8-61, IKBKB, IKBKE, IKBKG, IL10, IL17A, IL17F, IL17RA, IL17RC, IL18, IL1A, IL1B, IL1R1, IL6, IL6R, IMPDH1, IMPDH2, IPO5, IPO7, IRAK1, IRAK2, IRF3, IRF7, ISCU, ISG15, ISY1, ITCH, ITGA4, ITGB1, ITPR1, ITPR2, ITPR3, J01866, JAK1, JAK2, JAK3, JUN, KDELR1, KDM1A, KEAP1, KPNA1, KPNA2, KPNA3, KPNA4, KPNA5, KPNA7, KPNB1, LARP1, LCK, LEO1, LIG1, LIG4, LTF, LY6E, LY96, LYN, M11167, MAGT1, MAN1B1, MAN2A1, MAP1B, MAP1LC3B, MAP2K1, MAP2K2, MAP2K3, MAP2K4, MAP2K6, MAP2K7, MAP3K7, MAPK1, MAPK14, MAPK3, MAPK8, MAPKAP1, MAPRE3, MASP1, MASP2, MAVS, MBD3, MBL2, MED1, MED10, MED11, MED12, MED13, MED13L, MED14, MED15, MED16, MED17, MED18, MED19, MED20, MED21, MED22, MED23, MED24, MED25, MED26, MED27, MED28, MED29, MED30, MED31, MED4, MED6, MED7, MED8, MED9, MEFV, MERTK, MET, MGAT1, MGAT2, MGAT4A, MGAT4B, MGAT4C, MGAT5, MLKL, MLST8, MMP9, MNAT1, MOGS, MRC1, MTA1, MTA2, MTA3, MTOR, MVB12A, MVB12B, MYH2, MYH9, MYO10, MYO1C, MYO5A, MYO9B, NACA, NCBP1, NCBP2, NCK1, NCKAP1, NCKAP1L, NCKIPSD, NCOR1, NCOR2, NDC1, NEDD4L, NEK2, NELFA, NELFB, NELFCD, NELFE, NFE2L2, NFKB1, NFKB2, NFKBIA, NFKBIB, NHERF4, NLRP12, NLRP3, NMI, NMT1, NMT2, NOD1, NOD2, NOS2, NOX1, NOXA1, NOXO1, NPIPB3, NPLOC4, NPM1, NR3C1, NRBP1, NRP1, NT5E, NUCLEOLIN, NUDT21, NUP107, NUP133, NUP153, NUP155, NUP160, NUP188, NUP205, NUP210, NUP214, NUP35, NUP37, NUP42, NUP43, NUP50, NUP54, NUP58, NUP62, NUP85, NUP88, NUP93, NUP98, OAS2, OST4, OSTC, P2RX4, P2RX7, P4HA1, P4HA2, P4HA3, P4HB, PABPC1, PABPN1, PACS1, PAF1, PAK2, PALS1, PAPOLA, PARP1, PARP10, PARP14, PARP16, PARP4, PARP6, PARP8, PARP9, PATJ, PCBP1, PCBP2, PCF11, PDCD1, PDCD6IP, PDIA3, PDPK1, PEX19, PGK1, PHF21A, PHF5A, PIK3C3, PIK3R1, PIK3R4, PKLR, PLCG1, PLCG2, PLK2, PLRG1, PML, POLR2A, POLR2B, POLR2C, POLR2D, POLR2E, POLR2F, POLR2G, POLR2H, POLR2I, POLR2J, POLR2K, POLR2L, POM121, POM121C, PPIA, PPIB, PPIE, PPIG, PPIH, PPIL1, PPIL3, PPIL4, PPIL6, PPP1CA, PPP1CB, PPP1CC, PQBP1, PRCC, PRKACA, PRKACB, PRKACG, PRKAR1A, PRKAR1B, PRKAR2A, PRKAR2B, PRKCSH, PRKG1, PRKG2, PRKX, PRMT1, PROS1, PRPF19, PRPF6, PRPF8, PRR5, PSIP1, PSMA1, PSMA2, PSMA3, PSMA4, PSMA5, PSMA6, PSMA7, PSMB1, PSMB2, PSMB3, PSMB4, PSMB5, PSMB6, PSMB7, PSMC1, PSMC2, PSMC3, PSMC4, PSMC5, PSMC6, PSMD1, PSMD11, PSMD12, PSMD13, PSMD14, PSMD2, PSMD3, PSMD6, PSMD7, PSMD8, PSTPIP1, PTBP1, PTGES3, PTK2, PTPN11, PTPN6, PUF60, PYCARD, RAB5A, RAB5B, RAB5C, RAB7A, RAC1, RAE1, RAN, RANBP1, RANBP2, RANGAP1, RB1, RBBP4, RBBP7, RBM10, RBM17, RBM22, RBM5, RBMX, RBX1, RCAN3, RCC1, RCOR1, RELA, REST, RETREG1, RHBDF2, RICTOR, RIGI, RIPK1, RIPK2, RIPK3, RNASEK, RNF135, RNF213, RNGTT, RNMT, RNPS1, ROCK1, ROCK2, RPL10, RPL10A, RPL10L, RPL11, RPL12, RPL13, RPL13A, RPL14, RPL15, RPL17, RPL18, RPL18A, RPL19, RPL21, RPL22, RPL22L1, RPL23, RPL23A, RPL24, RPL26, RPL26L1, RPL27, RPL27A, RPL28, RPL29, RPL3, RPL30, RPL31, RPL32, RPL34, RPL35, RPL35A, RPL36, RPL36A, RPL36AL, RPL37, RPL37A, RPL38, RPL39, RPL39L, RPL3L, RPL4, RPL41, RPL5, RPL6, RPL7, RPL7A, RPL8, RPL9, RPLP0, RPLP1, RPLP2, RPN1, RPN2, RPS10, RPS11, RPS12, RPS13, RPS14, RPS15, RPS15A, RPS16, RPS17, RPS18, RPS19, RPS2, RPS20, RPS21, RPS23, RPS24, RPS25, RPS26, RPS27, RPS27A, RPS27L, RPS28, RPS29, RPS3, RPS3A, RPS4X, RPS4Y1, RPS4Y2, RPS5, RPS6, RPS7, RPS8, RPS9, RPSA, RPTOR, RRBP1, RTF1, RTN3, RUNX1, S1PR1, SAP18, SAP30, SAP30L, SAR1B, SCAP, SDC1, SDC2, SDC3, SDC4, SEC11A, SEC11C, SEC13, SEC23A, SEC24A, SEC24B, SEC24C, SEC24D, SEH1L, SEM1, SERPINE1, SF3A1, SF3A2, SF3A3, SF3B1, SF3B2, SF3B3, SF3B4, SF3B5, SF3B6, SFN, SFPQ, SFTPD, SH3GL1, SH3GL2, SH3GL3, SH3KBP1, SIGMAR1, SIKE1, SKIC8, SKP1, SLC25A4, SLC25A5, SLC25A6, SMAD3, SMAD4, SMN1, SMNDC1, SNAP25, SNF8, SNRNP200, SNRNP40, SNRPA1, SNRPB, SNRPB2, SNRPD1, SNRPD2, SNRPD3, SNRPE, SNRPF, SNRPG, SNRPN, SNW1, SOS1, SP1, SPCS1, SPCS2, SPCS3, SRC, SRPK1, SRPK2, SRRM1, SRRM2, SRRT, SRSF1, SRSF11, SRSF2, SRSF3, SRSF4, SRSF5, SRSF6, SRSF7, SRSF9, SSRP1, ST3GAL1, ST3GAL2, ST3GAL3, ST3GAL4, ST6GAL1, ST6GALNAC2, ST6GALNAC3, ST6GALNAC4, STAM, STAM2, STAT1, STAT2, STING1, STT3A, STT3B, STX1A, STX1B, SUDS3, SUGP1, SUGT1, SUMO1, SUN2, SUPT16H, SUPT4H1, SUPT5H, SUZ12, SV2A, SV2B, SV2C, SYK, SYMPK, SYT1, SYT2, TAB1, TAB2, TAB3, TAF1, TAF10, TAF11, TAF12, TAF13, TAF15, TAF1L, TAF2, TAF3, TAF4, TAF4B, TAF5, TAF6, TAF7, TAF7L, TAF8, TAF9, TAF9B, TAL1, TAOK1, TBK1, TBL1X, TBL1XR1, TBP, TCEA1, TGFB1, TIMD4, TJP1, TKFC, TLR1, TLR2, TLR3, TLR4, TLR6, TLR7, TLR8, TLR9, TMEM258, TMPRSS2, TOMM70, TPR, TRAF3, TRAF6, TRIM25, TRIM27, TRIM28, TRIM4, TSG101, TUBB, TUFM, TUSC3, TXN, TXNIP, TXNL4A, TXNRD1, TYK2, TYRO3, U2AF1, U2AF1L4, U2AF2, U2SURP, UBA1, UBA3, UBA5, UBA52, UBA6, UBA7, UBAP1, UBB, UBC, UBE2D2, UBE2I, UBE2L6, UBE2N, UBE2V1, UBR4, UFD1, UPK1A, UVRAG, V00589, V00590, VAMP1, VAMP2, VAV1, VAV2, VAV3, VCP, VEGFA, VHL, VIM, VPS11, VPS16, VPS18, VPS25, VPS28, VPS33A, VPS33B, VPS36, VPS37A, VPS37B, VPS37C, VPS37D, VPS39, VPS41, VPS45, VPS4A, VPS4B, VTA1, VTN, WAS, WASF1, WASF2, WASF3, WASL, WBP11, WDR33, WIPF1, WIPF2, WIPF3, WNT5A, X03205, X04293, X59360, X59361, X59362, XAB2, XPO1, XRCC4, XRCC5, XRCC6, XRN1, YBX1, YES1, YWHAB, YWHAE, YWHAG, YWHAH, YWHAQ, YWHAZ, ZBP1, ZCRB1, ZDHHC11, ZDHHC2, ZDHHC20, ZDHHC3, ZDHHC5, ZDHHC8, ZDHHC9
Leishmania major genes: LPG1G2
Listeria monocytogenes EGD-e genes: inlA, inlB
Listeria monocytogenes EGD genes: inlB
Clostridium phage c-st genes: Unknown
Clostridium botulinum D phage genes: botD
Clostridium botulinum genes: HA-33, botA, botB, botE, botF, botG, ha17, ha70, ntnha
Clostridium tetani E88 genes: tetX
Corynephage beta genes: Unknown
Escherichia coli genes: AAC(6')-Ib, bla, chuA, draE, eltA, eltB, fyuA, hbp, hlyA, hlyB, hlyD, iutA, oqxA, papGI, pef, qnr, rrsA, sta1, sta2, sta3, tetA, tetB, yhjR
Bacillus anthracis genes: cya, lef, pagA
Mycobacterium tuberculosis H37Rv genes: PPE2, Rv1410c, Rv2895c, Rv3364c, Rv3654c, Rv3655c, ahpC, ahpD, ahpE, aldR, bfr, bfrB, cpnT, dlaT, eis, esxA, esxG, esxH, fgd1, glbN, irtA, irtB, katG, lpdC, lprG, lprM, mscR, msrA, ndkA, oppA, oppB, oppC, oppD, pstS1, ptpA, rpoA, rpoB, rpoC, rpoZ, sapM, secA1, secA2, secD, secE, secF, secG, secY, sodB, sodC, tpx, trxA, trxB
Mycobacterium tuberculosis CDC1551 genes: MT2748, ggt-1, trx-2
Escherichia coli K-12 genes: acrA, acrB, acrD, bamA, bamB, bamC, bamD, bamE, bcsA, bcsB, bcsC, bcsE, bcsG, bcsQ, csgA, degP, dppA, dppB, dppC, dppD, dppF, dsbA, emrE, entS, exbB, exbD, fecA, fecB, fecC, fecD, fecE, feoA, feoB, fepA, fepB, fepC, fepD, fepG, fes, fhuB, fhuC, fhuD, fimH, fkpA, gdx, gyrA, gyrB, hlyE, lepB, macA, macB, mdfA, mdtA, mdtB, mdtC, mdtE, mdtF, mppA, mrcB, secA, secE, secG, secY, skp, surA, tolC, tonB, yqjH, yqjI, znuA, znuB, znuC
Escherichia coli ETEC H10407 genes: gspC2, gspD2, gspS2
Escherichia coli 536 genes: sfaS
Klebsiella pneumoniae genes: KPC-2, U33121, armA, bla, blaSHV-12, mrkD, rmtB, rmtC, rmtD, rmtF, rmtG, rmtH
Escherichia coli UTI89 genes: UTI89_C2180, ybtP
Escherichia coli O157:H7 genes: efeB, efeO, efeU, nleF
Escherichia coli O127:H6 str. E2348/69 genes: espC
Shigella flexneri genes: ipaH9.8, ospC3
Dengue virus 2 Thailand/16681/84 genes: Unknown
dengue virus type 2 genes: DENCMEMSB
HIV-1 M:B_HXB2R genes: env, gag, gag-pol, nef, rev, tat, vif, vpr, vpu
Human immunodeficiency virus 1 genes: EMBL:AF033819
Human respiratory syncytial virus A genes: KT992094, U39662
Human respiratory syncytial virus A2 genes: 1B, 1C, F, G, L, M, M2-1, M2-2, N, P, SH
Human herpesvirus 5 strain Merlin genes: CVC1, CVC2, DBP, DUT, HELI, IRS1, MCP, NEC1, NEC2, RIR1, RL1, RL10, RL11, RL8A, RL9A, SCP, TRM1, TRM2, TRM3, TRS1, TRX1, TRX2, UL102, UL103, UL104, UL11, UL111A, UL112/UL113, UL114, UL117, UL119/UL118, UL120, UL121, UL122, UL123, UL124, UL13, UL130, UL131A, UL132, UL133, UL138, UL14, UL144, UL146, UL147, UL147A, UL148, UL15A, UL16, UL17, UL18, UL2, UL21A, UL22A, UL23, UL24, UL25, UL26, UL27, UL29, UL31, UL32, UL34, UL35, UL36, UL37, UL38, UL4, UL41A, UL43, UL44, UL47, UL48, UL5, UL52, UL54, UL69, UL7, UL70, UL71, UL74, UL76, UL78, UL79, UL80, UL82, UL83, UL84, UL87, UL88, UL9, UL91, UL92, UL94, UL95, UL96, UL97, UL98, UL99, US10, US11, US12, US13, US14, US16, US17, US18, US19, US2, US20, US22, US23, US24, US26, US27, US28, US3, US30, US32, US33A, US34, US34A, US8, US9, gB, gH, gL, gM, gN
Human betaherpesvirus 5 genes: AY446894, RNA4.9
Influenza A virus (A/Puerto Rico/8/1934(H1N1)) genes: HA, M, NA, NP, NS, PA, PB1, PB2
Influenza A virus genes: NS, Unknown
Hepatitis C Virus genes: NS5B
Severe acute respiratory syndrome coronavirus 2 genes: 3a, 6, 7a, 8, 9b, E, M, MN908947.3, N, ORF1ab, S, rep
Severe acute respiratory syndrome-related coronavirus genes: 1a, 3a, 3b, 6, 7a, 8b, 9b, E, M, N, NC_004718.3, S, rep